SynGO synapse annotation of Cacng7
Organism: Mus musculus
Type: Gene Ontology causal activity model
Rationale: TARP γ-7 regulates the synaptic expression of calcium-permeable (CP)-AMPARs in granule cells. Fig. 3: "CP-AMPARs are successfully trafficked to the cell surface in stg/stg cerebellar granule cells." γ-2 is not required for synaptic expression of CP-AMPARs. Fig. 4, Supplementary Tables 1 and 2: "The presence of γ-7 determines the surface expression of CI-AMPARs in WT and stg/stg cerebellar granule cells." shRNA-knockdown of γ-7 in WT granule cells increased the mean whole-cell AMPA-evoked current; the I-V relationships remained linear (Fig. 4a-d). Knockdown of γ-7 in stg/stg cells rescued AMPAR expression (large whole-cell currents); the I-V relationships showed little rectification (Fig. 4e-h). Conclusion: "In granule cells, γ-7 seems to suppress CI-AMPAR function." Fig. 5: "Single- and double-knockdown experiments suggest a role of γ-7 in the regulation of synaptic AMPARs." mEPSCs are detected in WT granule cells following knockdown of γ-7. Granule cells in stg/stg mice lack synaptic currents despite the presence of γ-7. Conclusion: "CI-AMPARs can reach the synapse in the absence of γ-7." Knockdown of both GluA2 and γ-7 in WT granule cells produced mEPSCs with reduced amplitudes and underlying synaptic channel conductances (compared with GluA2-knockdown, Fig. 5b). The mEPSCs in GluA2- and γ-7-knockdown cells remained strongly rectifying (Fig. 2b and Supplementary Table 3); suggesting that synaptic CP-AMPARs "are TARPless after knockdown of γ-7" as well as "cooperative action of the two TARPs, with γ-2 being unable to associate with synaptic receptors in the absence of γ-7." stg/stg granule cells where both GluA2 and γ-7 were knocked down showed strongly rectifying mEPSCs. Conclusion: "Thus, although the presence of γ-7 does not seem to be necessary for CP-AMPAR delivery to the synapse, by suppressing the synaptic targeting of CI-AMPARs while permitting delivery of their calcium-permeable counterparts, TARP γ-7 selectively favors the synaptic targeting of CP-AMPARs." Fig. 6: "AMPAR subunits GluA2 and GluA4 coimmunoprecipitate with TARP γ-7 in cerebellar lysates from both WT and stg/stg mice." γ-7 also immunoprecipitated with γ-2 from WT but not stg/stg cerebellar extracts. "These results suggest that individual receptors can bind both γ-2 and γ-7 within the same assembly. Fig. 7: "Overexpression of γ-7 in cerebellar granule cells causes a switch from CI-AMPARs to CP-AMPARs." Overexpression of γ-7 in WT granule cells resulted in AMPAR-mediated currents that showed strong inward rectification as well as elevated amplitudes (Fig. 7a, Supplementary Tables 1 and 2). Overexpression of γ-2 also increased the whole-cell currents, however, the cells retained a linear I-V relationship similar to WT cells (Fig. 7b-d). Overexpression of γ-7 also increased the amplitudes and inward rectification of mEPSCs (Fig. 7e, f). "Taken together, our data indicate that increased expression of γ-7 increases the prevalence of CP-AMPARs at synaptic and extrasynaptic sites." "This presumably reflects the fact that granule cells from WT mice express γ-2 and is in keeping with our finding that the presence of both γ-2 and γ-7 is necessary and sufficient for synaptic CP-AMPARs to be TARPed in granule cells.". Experimental description: From "Online Methods" Mice. Individual male and female C57BL/6 (WT) and stargazer (stg/stg) mice (postnatal day (P) 4-7) were used to prepare dissociated cultures of cerebellar granule cells. Stargazer mice were bred by crossing +/stg mice (C57BL/6 genetic background). Tail samples were used for genotyping to enable culture identification51. The primers used were as follows: ETn-OR, 5' -GCCTTGATCAGAGTAACTGTC-3'; 109F, 5' -CATTTCCTGTCTCATCCTTTG-3'; JS167, 5' -GAGCAAGCAGGTTTCAGGC-3'; and E/Ht7, 5' -ACTGTCACTCTATCTGGAATC-3'. Cerebellar tissue for culture preparation was from mice selected on the basis of age and genotype (homozygous stg/stg or WT (+/+)) only. All procedures for the care and treatment of mice were in accordance with the UK Animals (Scientific Procedures) Act, 1986. Dissociated cultures. Briefly, after decapitation, the cerebella were removed, cut into small pieces and trypsinized at 37 °C. Mechanically dissociated cells were plated on poly-L-lysine-coated... Transfection. For experiments requiring knockdown or overexpression of AMPAR subunits or TARPs, cells were transfected after 3-10 d in vitro using the calcium phosphate method. TARP γ-2 cDNA (rat) was a gift from R. Nicoll (University of California San Francisco). TARP γ-7 cDNA (human) was from OriGene Technologies Inc.... Whole-cell currents. We generated I-V relationships by ramping the membrane potential from -90 to +60 mV in the presence of 20 μM s-AMPA and 10 μM cyclothiazide (Ascent Scientific) Excised somatic patches (for measurement of channel properties and weighted-mean single-channel conductance). We pulled outside-out patches from the soma of granule cells....

Annotated activities:
1. activity of Cacng7 [RNAi, cell fractionation, cell-based assay, direct assay, electrophysiology assay, knockout, over expression analysis, patch-clamp recording, qualitative western immunoblotting: PMID 23872597]
   part of: neurotransmitter receptor localization to postsynaptic specialization membrane (occurs in glutamatergic synapse (part of cerebellum)) [PMID 23872597]

Gene products: Cacng7